guanine and guanosine salvage
Source: HumanCyc, through Pathway Commons. Organism: Homo sapiens.
Pathway Commons derived these pairs by rule from the database's reactions. Any PMIDs belong to those reactions, and may not test the pair.

Network:
- PNP catalyses a step that precedes the step catalysed by HPRT1 [PMID 114517, 3008106, 6087295, 6093778, 6853490, 9132023 and 3 more].
- guanine is consumed under control of HPRT1 [PMID 1282899, 2738157, 3008106, 6300847, 6853490, 9132023 and 2 more].
- guanosine is consumed under control of PNP [PMID 114517, 1384322, 2104852, 3029074, 6087295, 6771276 and 1 more].
- hydrogenphosphate is consumed under control of PNP [PMID 114517, 412851, 1384322, 2104852, 3029074, 6771276 and 1 more].
- 5-O-phosphonato-alpha-D-ribofuranosyl diphosphate(5-) is consumed under control of HPRT1 [PMID 1282899, 2738157, 3008106, 5767308, 6093778, 6300847 and 4 more].
- Each of guanine, 5-O-phosphonato-alpha-D-ribofuranosyl diphosphate(5-) is used to produce guanosine 5'-monophosphate(2-) [PMID 3008106, 6300847, 6853490].
- guanosine is used to produce alpha-D-ribose 1-phosphate(2-), guanine [PMID 2104852, 3029074, 6087295, 6771276, 9305963].
- hydrogenphosphate is used to produce guanine [PMID 2104852, 3029074, 6771276]; alpha-D-ribose 1-phosphate(2-) [PMID 2104852, 3029074, 6771276, 7488099, 12849978, 19291308].
- HPRT1 controls production of guanosine 5'-monophosphate(2-) [PMID 3008106, 6300847, 6853490, 9132023].
- PNP controls production of guanine [PMID 114517, 2104852, 3029074, 6087295, 6771276, 9305963 and 1 more]; alpha-D-ribose 1-phosphate(2-) [PMID 114517, 412851, 2104852, 2737800, 3029074, 6087295 and 7 more].
- guanine reacts with 5-O-phosphonato-alpha-D-ribofuranosyl diphosphate(5-) [PMID 1282899, 2738157, 3008106, 6300847, 6853490, 17454734 and 1 more].
- guanosine reacts with hydrogenphosphate [PMID 1384322, 2104852, 3029074, 6087295, 6771276, 9305963].

Genes (2): HPRT1, PNP
Small molecules (6): 5-O-phosphonato-alpha-D-ribofuranosyl diphosphate(5-); alpha-D-ribose 1-phosphate(2-); guanine; guanosine; guanosine 5'-monophosphate(2-); hydrogenphosphate